multiple inositol-polyphosphate phosphatase
Rhea reaction RHEA:77135

Enzyme classification: EC 3.1.3.62, multiple inositol-polyphosphate phosphatase
Equation: 1D-myo-inositol 1,2-bisphosphate + H2O = 1D-myo-inositol 2-phosphate + phosphate
Left side:
- 1D-myo-inositol 1,2-bisphosphate [1D-myo-inositol 1,2-bisphosphate(4−)]: CHEBI:195539; formula C6H10O12P2, charge -4; SMILES O=P([O-])([O-])O[C@@H]1[C@H](O)[C@@H](O)[C@H](O)[C@@H](O)[C@@H]1OP(=O)([O-])[O-]
- H2O [water]: CHEBI:15377; formula H2O, charge 0; SMILES O
Right side:
- 1D-myo-inositol 2-phosphate [1D-myo-inositol 2-phosphate(2−)]: CHEBI:84142; formula C6H11O9P, charge -2; SMILES O=P([O-])([O-])O[C@@H]1[C@H](O)[C@@H](O)[C@H](O)[C@@H](O)[C@@H]1O
- phosphate [hydrogenphosphate]: CHEBI:43474; formula HO4P, charge -2; SMILES O=P([O-])([O-])O
Reaction SMILES (left to right): O=P([O-])([O-])O[C@@H]1[C@H](O)[C@@H](O)[C@H](O)[C@@H](O)[C@@H]1OP(=O)([O-])[O-].[H]O[H]>>O=P([O-])([O-])O[C@@H]1[C@H](O)[C@@H](O)[C@H](O)[C@@H](O)[C@@H]1O.O=P([O-])([O-])O
Status: approved, chemically balanced.
Cross-references: MetaCyc RXN-7246

Enzymes curated in Swiss-Prot (19 proteins, 18 organisms):
- Aspergillus fumigatus (strain ATCC MYA-4609 / CBS 101355 / FGSC A1100 / Af293) (Neosartorya fumigata): phyA, Phytase A (O00092; physiological direction left-to-right; experimental; PMID:9925555)
- Aspergillus nidulans (strain FGSC A4 / ATCC 38163 / CBS 112.46 / NRRL 194 / M139) (Emericella nidulans): phyA, Phytase A (O00093; physiological direction left-to-right; experimental; PMID:9925555)
- Aspergillus niger: phyA, Phytase A (P34752; physiological direction left-to-right; experimental; PMID:9925555)
- Aspergillus terreus: phyA, Phytase A (O00085; physiological direction left-to-right; experimental; PMID:9925555); phyA, Phytase A (O00100; physiological direction left-to-right; experimental; PMID:9925555)
- Aspergillus terreus (strain NIH 2624 / FGSC A1156): phyA, Phytase A (Q0CLV1; physiological direction left-to-right; experimental; PMID:9925555)
- Homo sapiens (Human): MINPP1, Multiple inositol polyphosphate phosphatase 1 (Q9UNW1; physiological direction left-to-right; experimental; PMID:36589890)
- Thermothelomyces thermophilus (Myceliophthora thermophila): PHYA, Phytase A (O00107; physiological direction left-to-right; experimental; PMID:9925555)
- Aspergillus awamori (Black koji mold): phyA, Phytase A (P34753; physiological direction left-to-right; by similarity)
- Aspergillus oryzae (strain ATCC 42149 / RIB 40) (Yellow koji mold): phyA, Phytase A (Q9C1T1; physiological direction left-to-right; by similarity)
- Candida albicans (strain SC5314 / ATCC MYA-2876) (Yeast): PHO112, Phytase PHO112 (A0A1D8PS71; physiological direction left-to-right; by similarity)
- Dictyostelium discoideum (Social amoeba): mipp1, Multiple inositol polyphosphate phosphatase 1 (Q54ND5; physiological direction left-to-right; by similarity)
- Gallus gallus (Chicken): MINPP1, Multiple inositol polyphosphate phosphatase 1 (F1NPQ2; physiological direction left-to-right; by similarity)
- Mus musculus (Mouse): Minpp1, Multiple inositol polyphosphate phosphatase 1 (Q9Z2L6; physiological direction left-to-right; by similarity)
- Neurospora crassa (strain ATCC 24698 / 74-OR23-1A / CBS 708.71 / DSM 1257 / FGSC 987): pht-1, Phytase A (Q7S9V5; physiological direction left-to-right; by similarity)
- Penicillium oxalicum: phyA, Phytase A (Q6YNE9; physiological direction left-to-right; by similarity)
- Pongo abelii (Sumatran orangutan) (Pongo pygmaeus abelii): MINPP1, Multiple inositol polyphosphate phosphatase 1 (Q5R890; physiological direction left-to-right; by similarity)
- Rattus norvegicus (Rat): Minpp1, Multiple inositol polyphosphate phosphatase 1 (O35217; physiological direction left-to-right; by similarity)
- Trichophyton mentagrophytes (strain ATCC MYA-4681 / CBS 112371) (Arthroderma benhamiae): ARB_05933, Phytase A (D4ANW6; physiological direction left-to-right; by similarity)

Literature: PMID:36589890, PMID:11368581
